Pathway figure: Seed and foliar application of nano-selenium improves sesame triacylglycerols and oil yield via photosynthetic pigment and enzymatic and chemical antioxidant enhancement revealed by spectrophotometric, UHPLC-analysis and chemometric modeling
Paper: Seed and foliar application of nano-selenium improves sesame triacylglycerols and oil yield via photosynthetic pigment and enzymatic and chemical antioxidant enhancement revealed by spectrophotometric, UHPLC-analysis and chemometric modeling. Ilyas Ahmad, et al. Front Plant Sci. 2024;15(NA). PMC11575262, F9
Candidate Homo sapiens genes, from OCR of the figure and alias matching: ACY1, PC, GPT, CAT, ABCA9

Caption: Proposed mechanism of selenium nanoparticles mediated growth and fatty acid improvement in sesame: (1, 2) glycerol 6 phosphate and phosphoenolpyruvate are transported to plastids by GPT and PPT transporters, embedded in the membrane, while selenium showed lowered MDA content in our results, hence with higher membrane stability and improved functioning of transporters, resulting in high content of raw material for oil biosynthesis. (3) Acetyl CoA carboxylase (catalyze rate-limiting step in oil biosynthesis) sulfur-dependent enzyme, its activity is enhanced when S is replaced with Se; in case of higher selenium content, sulfur is replaced with selenium, which exerts higher kinase activity of ACC enzyme, hence enhancing oil biosynthesis. (4) Selenium nanoparticles result in an improved photosynthetic pigment content (also shown I pour results) along with antioxidant role, thus preventing the oxidative damage to the photosynthetic machinery. Sugar and food provide raw material for oil biosynthesis; hence, SeNPs improve photosynthetic activity with higher photosynthetic product, which eventually feed for oil biosynthetic pathway. (5) Glycerol-3-phosphate (G-3-P) and acetyl-CoA produced by glycolysis/gluconeogenesis are the raw materials for FA biosynthesis and TAG assembly, indicating that carbohydrate metabolism may have important implications for the improvement of oil content in plants. (6) As SeNPs have also been reported to have an upregulation of enzymatic antioxidant defense system and hormone concentration resulting in overall growth and oil yield improvement
